Folate biosynthesis

ModelSEED model template for microbial. Each reaction is followed by the functional roles that bring it into a model.

H2O + GTP => Formamidopyrimidine nucleoside triphosphate (rxn00302; conditional)
  requires: GTP cyclohydrolase I (EC 3.5.4.16) type 1 OR GTP cyclohydrolase I (EC 3.5.4.16) type 2
H2O + Formamidopyrimidine nucleoside triphosphate <=> Formate + H+ + 2,5-Diaminopyrimidine nucleoside triphosphate (rxn03419; conditional)
  requires: GTP cyclohydrolase I (EC 3.5.4.16) type 1 OR GTP cyclohydrolase I (EC 3.5.4.16) type 2
2,5-Diaminopyrimidine nucleoside triphosphate <=> 2,5-Diamino-6-(5'-triphosphoryl-3',4'-trihydroxy-2'-oxopentyl)- amino-4-oxopyrimidine (rxn03421; conditional)
  requires: GTP cyclohydrolase I (EC 3.5.4.16) type 1 OR GTP cyclohydrolase I (EC 3.5.4.16) type 2
2,5-Diamino-6-(5'-triphosphoryl-3',4'-trihydroxy-2'-oxopentyl)- amino-4-oxopyrimidine => H2O + 7,8-Dihydroneopterin 3'-triphosphate (rxn03174; conditional)
  requires: GTP cyclohydrolase I (EC 3.5.4.16) type 1 OR GTP cyclohydrolase I (EC 3.5.4.16) type 2
7,8-Dihydroneopterin 3'-triphosphate <=> Triphosphate + 6-Pyruvoyltetrahydropterin (rxn02986; conditional)
  requires: 6-pyruvoyl tetrahydrobiopterin synthase (EC 4.2.3.12)
NADP + 6-Lactoyl-5,6,7,8-tetrahydropterin <=> NADPH + H+ + 6-Pyruvoyltetrahydropterin (rxn02985; conditional)
  requires: Sepiapterin reductase (EC 1.1.1.153) OR sepiapterin reductase (EC 1.1.1.153) OR 6-pyruvoyltetrahydropterin 2'-reductase (EC 1.1.1.220)
L-Glutamine + Chorismate <=> L-Glutamate + ADC (rxn01257; conditional)
  requires: Para-aminobenzoate synthase, amidotransferase component (EC 2.6.1.85) OR Anthranilate synthase, amidotransferase component (EC 4.1.3.27) OR Para-aminobenzoate synthase, aminase component (EC 2.6.1.85)
ATP + L-Glutamate + Tetrahydrofolate => ADP + Phosphate + H+ + THF-L-glutamate (rxn00689; conditional)
  requires: Alternative Folylglutamate Synthase OR (Folylpolyglutamate synthase (EC 6.3.2.17) AND Dihydrofolate synthase (EC 6.3.2.12))
NADH + H+ + Dihydrobiopterin <=> NAD + Tetrahydrobiopterin (rxn01313; conditional)
  requires: Dihydropteridine reductase (EC 1.5.1.34) OR 6,7-dihydropteridine reductase (EC 1.5.1.34)
NADPH + H+ + Dihydrobiopterin <=> NADP + Tetrahydrobiopterin (rxn01314; conditional)
  requires: Dihydropteridine reductase (EC 1.5.1.34) OR 6,7-dihydropteridine reductase (EC 1.5.1.34)
NADP + Tetrahydrobiopterin <=> NADPH + H+ + 6-Lactoyl-5,6,7,8-tetrahydropterin (rxn01324; conditional)
  requires: Sepiapterin reductase (EC 1.1.1.153) OR sepiapterin reductase (EC 1.1.1.153)
NADP + H4MPT <=> NADPH + H+ + 7,8-Dihydromethanopterin (rxn02430; conditional)
H2O + GTP => PPi + Precursor Z (rxn16231; conditional)
2 S-donor + Precursor Z <=> Molybdopterin (rxn16232; conditional)
ATP + NH3 + 7-Carboxy-7-carbaguanine => H2O + ADP + Phosphate + H+ + 7-Cyano-7-deazaguanine (rxn16824; conditional)
ATP + L-Glutamate + Dihydropteroate => ADP + Phosphate + H+ + Dihydrofolate (rxn01603; conditional)
  requires: Folylpolyglutamate synthase (EC 6.3.2.17) AND Dihydrofolate synthase (EC 6.3.2.12)
ABEE + 6-hydroxymethyl dihydropterin <=> H2O + Dihydropteroate (rxn02200; conditional)
  requires: Dihydropteroate synthase (EC 2.5.1.15)
ABEE + 2-Amino-4-hydroxy-6-hydroxymethyl-7-8-dihydropteridinediphosphate => PPi + Dihydropteroate (rxn02201; conditional)
  requires: Dihydropteroate synthase (EC 2.5.1.15)
ATP + 6-hydroxymethyl dihydropterin <=> AMP + H+ + 2-Amino-4-hydroxy-6-hydroxymethyl-7-8-dihydropteridinediphosphate (rxn02503; conditional)
  requires: 2-amino-4-hydroxy-6-hydroxymethyldihydropteridine pyrophosphokinase (EC 2.7.6.3)
Dihydroneopterin <=> Glycolaldehyde + 6-hydroxymethyl dihydropterin (rxn02504; conditional)
  requires: Dihydroneopterin aldolase (EC 4.1.2.25)
3 H2O + 7,8-Dihydroneopterin 3'-triphosphate => 3 Phosphate + 2 H+ + Dihydroneopterin (rxn03167; conditional)
  requires: Alkaline phosphatase (EC 3.1.3.1) OR Putative DHNTP pyrophosphatase
H2O + Dihydroneopterin phosphate => Phosphate + Dihydroneopterin (rxn03168; conditional)
  requires: Dihydroneopterin triphosphate pyrophosphohydolase
H2O + 7,8-Dihydroneopterin 3'-triphosphate => PPi + H+ + Dihydroneopterin phosphate (rxn03173; conditional)
  requires: Dihydroneopterin triphosphate pyrophosphohydolase OR Dihydroneopterin triphosphate pyrophosphohydolase type 2
2 S-Adenosyl-L-methionine + 2,5-Diamino-6-(5'-triphosphoryl-3',4'-trihydroxy-2'-oxopentyl)- amino-4-oxopyrimidine <=> H2O + 2 S-Adenosyl-homocysteine + 2 H+ + 6-(3'-Triphosphoryl-1'-methylglyceryl)-7-methyl-7,8-dihydrobiopterin (rxn03471; gapfilling)
ADC => Pyruvate + H+ + ABEE (rxn03841; conditional)
  requires: Aminodeoxychorismate lyase (EC 4.1.3.38)
ATP + L-Glutamate + H4MPT <=> ADP + Phosphate + H+ + tetrahydrosarcinapterin (rxn10543; conditional)
ATP + L-Glutamate => ADP + Phosphate + THF-L-glutamate (rxn15454; conditional)
H2O + 7,8-Dihydroneopterin 3'-triphosphate <=> H+ + Acetaldehyde + Triphosphate + 6-Carboxy-5,6,7,8-tetrahydropterin (rxn16806; conditional)
ATP + L-Glutamate + Tetrahydrofolate => ADP + Phosphate + H+ + Tetrahydrofolyl-[Glu](2) (rxn27860; conditional)